Propranolol
KEGG compound C07407

[Properties]
Formula: C16H21NO2
Exact mass: 259.1572
Mol weight: 259.34

[Comment]
Same as: D08443

[Cross-references]
CAS: 525-66-6
PubChem: 9611
ChEBI: 8499
J-GLOBAL: J6.653B
